Subunit: S6B291
Organism: Homo sapiens

Complexes listed under this subunit:
Q6IPQ0, S6B291 [PDB; PDB:6vtu]
Q6PIL8, LINGO1, S6B291 [PDB; PDB:4oqt]